Reaction: formaldehyde (MNXM1364673) + H(+) (MNXM1) + NADPH (MNXM738702) = NADP(+) (MNXM5) + methanol (MNXM729799)
Mass and charge balanced.
Compounds:
- formaldehyde (MNXM1364673; chebi:16842), CH2O, charge 0, SMILES [H]C([H])=O
- H(+) (MNXM1; mnx:PROTON), H, charge 1, SMILES [H+]
- NADPH (MNXM738702; chebi:57783), C21H26N7O17P3, charge -4, SMILES NC(=O)C1=CN([C@@H]2O[C@H](COP(=O)([O-])OP(=O)([O-])OC[C@H]3O[C@@H](N4C=NC5=C4N=CN=C5N)[C@H](OP(=O)([O-])[O-])[C@@H]3O)[C@@H](O)[C@H]2O)C=CC1
- NADP(+) (MNXM5; chebi:58349), C21H25N7O17P3, charge -3, SMILES NC(=O)C1=CC=C[N+]([C@@H]2O[C@H](COP(=O)([O-])OP(=O)([O-])OC[C@H]3O[C@@H](N4C=NC5=C4N=CN=C5N)[C@H](OP(=O)([O-])[O-])[C@@H]3O)[C@@H](O)[C@H]2O)=C1
- methanol (MNXM729799; chebi:17790), CH4O, charge 0, SMILES [H]OC([H])([H])[H]

The same reaction in each source database:
- SABIO-RK: H+ + NADPH + Formaldehyde = Methanol + NADP+
- ModelSEED: NADP + Methanol = NADPH + Formaldehyde + H+

Names: alcohol dehydrogenase [NAD(P)+]; ALCOHOL-DEHYDROGENASE-NADP+-RXN.c.metaexp.FORMALDEHYDE_METOH_NADP_NADPH; alcohol dehydrogenase [NAD(P)]; alcohol:NAD(P)+ oxidoreductase; aldehyde reductase (NADPH/NADH); retinal reductase; aldose reductase; alcohol dehydrogenase [NAD(P)(+)]
EC numbers: 1.1.1.21 (aldose reductase); 1.1.1.71 (alcohol dehydrogenase [NAD(P)(+)])
Source identifiers: SABIO-RK 10818, ModelSEED rxn36320
MetaNetX MNXR130070
